Phthalate degradation in Terrabacter sp. (strain DBF63)

Class: Xenobiotic degradation

Member: 3,4-dihydroxyphthalate decarboxylase, gene phtC, UniProt Q93UV7, EC 4.1.1.69
  3,4-dihydroxyphthalate + H(+) => 3,4-dihydroxybenzoate + CO2 [RHEA:18601] PMID:12658514
  Cofactors: a divalent metal cation
  Evidence for the pathway: experimental (PMID:12658514)
